Gastrulation

Organism: Homo sapiens
Source: Reactome R-HSA-9758941; GO: gastrulation (GO:0007369)

Parent pathway: Developmental Biology
Sub-pathways:
- Formation of lateral plate mesoderm
- Specification of the neural plate border
- Formation of axial mesoderm
- Primitive streak formation
- Formation of definitive endoderm
- Formation of the anterior neural plate
- Formation of the posterior neural plate
- Formation of intermediate mesoderm
- Formation of paraxial mesoderm
- Epithelial-Mesenchymal Transition (EMT) during gastrulation

Gastrulation is the reorganization of the blastula to form the multilayered gastrula. During gastrulation, a portion of cells from the exterior of the epithelial epiblast layer migrate to the interior, where they form mesoderm and endoderm which, together with the outer layer of ectoderm (arising from epiblast cells that have not migrated), comprise the three cell layers that are characteristic of triploblastic metazoans (reviewed in Technau and Scholz 2003). In the human peri-implantation embryo, epiblast cells ingress through the primitive streak located in the posterior region of the embryonic disc to form the mesoderm and endoderm of the embryo proper (reviewed in Bardot and Hadjantonakis 2020, Ghimire et al. 2021, Zhai et al. 2021, Rossant and Tam 2022). In the mouse, a mammalian model organism, the embryo is cup-shaped instead of being disc-shaped (reviewed in Kojima et al. 2014). However, the morphogenetic process of germ layer formation is broadly conserved in both species.
The primitive streak forms at the posterior region of the epiblast where there is high signaling activity of NODAL, BMP, FGF and WNT pathways, which drive the allocation of cells to the mesoderm and endoderm lineages. In the primitive streak, the ingressing cells undergo epithelial-to-mesenchymal transition (reviewed in Amack 2021). Cells allocated to the mesoderm acquire a mesenchymal phenotype. Endodermal cells are reputed to revert back to an epithelial architecture through a mesenchymal-to-epithelial transition as they are integrated into the pre-existing layer of hypoblast. A recent study in mouse, however, revealed that ingressing cells that are destined for the endoderm undergo an incomplete or partial-EMT and retain some epithelial features prior to re-acquiring epithelialization (Scheibner et al. 2021).
During gastrulation in mice, extraembryonic mesoderm is formed first and is followed by mesoderm that populates the anterior structures, the head, face and heart of the embryo and next the mesoderm to the trunk. Endoderm is also formed in an anterior to posterior sequence, with endoderm emerging early in gastrulation populating the foregut, followed by the mid- and hind-gut. Along the anterior-posterior axis of the primitive streak, endoderm and axial mesoderm emerge from the anterior region, whereas mesoderm emerging from the mid- to posterior regions is allocated in a medial-lateral order to paraxial, intermediate and lateral plate mesoderm. Cells remaining in the overlying epiblast contribute to the ectoderm. Cells of the ectoderm are allocated to the neural ectoderm and to the surface ectoderm and the neural border cells that give rise to the neural crest cells. Patterning of the neuroectoderm is facilitated by the inductive interaction with prechordal plate and the notochord derived from the axial mesoderm.
Before ingression, cells of the primitive streak express genes such as TBXT (T, BRACHYURY) and EOMES that are characteristic of nascent mesoderm and endoderm. It is not known if there are common progenitors that give rise to all types of mesodermal derivatives, such as lateral plate mesoderm and paraxial mesoderm. The knowledge to this date indicates that the different types of mesodermal derivatives are allocated in accordance to the timing and locality of emergence from the primitive streak. The existence of bipotential mesendoderm progenitors in the gastrulating embryo is unresolved but unlikely (Probst et al. 2021), though a bipotential cell population may be derived from mouse embryonic stem cells in vitro.
PMID: 32473204, 34294089, 35077679, 24954643, 14756329, 34168324, 34417090, 33484705, 33199445

Participating genes (sub-pathways included) (120): ADRM1, BMP4, CDH1, CLDN7, CREBBP, CTNNB1, CXCR4, DEANR1, DLL1, DLL3, DLX5, EOMES, EP300, EPHA4, FGF2, FGF4, FGF8, FGFR1, FOXA1, FOXA2, FOXC1, FOXC2, FOXF1, FOXH1, GATA4, GATA6, GATA6-AS1, GBX2, GSC, GSC-DT, HES7, IHH, KAT2A, KAT2B, LEF1, LFNG, LHX1, MAML1, MAML2, MAML3, MAMLD1, MESP2, MIXL1, MSGN1, MSX1, MYB, NANOG, NOG, NOTCH1, NOTO, OCLN, OSR1, OTX2, PAX2, PAX3, PAX6, PAX7, PAX8, POU3F1, POU5F1, PSMA1, PSMA2, PSMA3, PSMA4, PSMA5, PSMA6, PSMA7, PSMB1, PSMB2, PSMB3, PSMB4, PSMB5, PSMB6, PSMB7, PSMC1, PSMC2, PSMC3, PSMC4, PSMC5, PSMC6, PSMD1, PSMD11, PSMD12, PSMD13, PSMD14, PSMD2, PSMD3, PSMD6, PSMD7, PSMD8, RBPJ, RIPPLY2, SEM1, SHH, SMAD2, SMAD3, SMAD4, SNAI1, SNW1, SOX1, SOX17, SOX2, TBPL2, TBX6, TBXT, TCF7, TCF7L1, TCF7L2, TEAD2, TEAD4, TFAP2A, TFAP2B, TFAP2C, TRIM33, WNT3A, YAP1, ZEB2, ZIC1, ZIC2, ZNF521